MNXR106652: inosine 5'-tetraphosphate phosphohydrolase

Reaction: ITP + 6 H(+) + phosphate = Inosine 5'-tetraphosphate + H2O
Mass and charge balanced.
Compounds:
- ITP (MNXM1103428; chebi:61402), C10H11N4O14P3, charge -4, SMILES O=C1NC=NC2=C1N=CN2[C@@H]1O[C@H](COP(=O)([O-])OP(=O)([O-])OP(=O)([O-])[O-])[C@@H](O)[C@H]1O
- H(+) (MNXM1; mnx:PROTON), H, charge 1, SMILES [H+]
- phosphate (MNXM9; chebi:43474), HO4P, charge -2, SMILES [H]OP(=O)([O-])[O-]
- Inosine 5'-tetraphosphate (MNXM57437; keggC:C03614), C10H16N4O17P4, charge 0, SMILES O=C1NC=NC2=C1N=CN2[C@@H]1O[C@H](COP(=O)(O)OP(=O)(O)OP(=O)(O)OP(=O)(O)O)[C@@H](O)[C@H]1O
- H2O (WATER; mnx:WATER), H2O, charge 0, SMILES [H]O[H]
EC numbers: 3.6.1.14 (adenosine-tetraphosphatase)

The same reaction in each source database:
- KEGG R00723 (inosine 5'-tetraphosphate phosphohydrolase): Inosine 5'-tetraphosphate + H2O <=> ITP + Orthophosphate
- ModelSEED rxn00516 (Inosine 5'-tetraphosphate phosphohydrolase; R00723): H2O + Inosine 5'-tetraphosphate = Phosphate + H+ + ITP
